Summary of the Pseudomonas syringae factors manipulating jasmonic acid (JA) signaling
Jasmonic Acid at the Crossroads of Plant Immunity and Pseudomonas syringae Virulence. Aarti Gupta, et al. Int J Mol Sci. 2020 Oct;21(20):7482. PMC7589129, F4

A summary of the Pseudomonas syringae factors manipulating jasmonic acid (JA) signaling. Different strains of P. syringae secrete virulence factors or effectors to gain control over the plant JA-signaling pathway. (a) P. syringae pv. tomato DC3000 secretes coronatine (COR), which is a mimic of the JA-Ile and perceived through the COI1–JAZ co-receptor complex. This COR–COI1–JAZ complex then directs JAZ proteins, such as JAZ2, JAZ5, and JAZ10, for degradation [,]. (b) P. syringae also releases type III effector HopX1, a cysteine protease that has been reported to interact with the ZIM domain of JAZ family members and degrade them []. (c) HopBB1 is another effector released by P. syringae and interacts with both TCP14 and JAZ3, the repressor components of JA signaling, and glues them together to facilitate their degradation in a COI1-dependent manner [] (i). HopZ1a interacts with the C-terminal Jas domain of JAZ proteins and directs their degradation in a COI1-dependent manner [] (ii). Together with RIN4, the AvrB effector activates the plasma membrane ATPase AHA1. This complex then causes an alteration in membrane potential and, through an unknown mechanism, increases the interaction between COI1 and JAZ, ultimately leading to degradation of the JAZ proteins [] (iii). In all these cases, the degradation of JAZ proteins relieves the repression of transcription factors (TFs) and activation of JA signaling, as described in , and leads to enhanced pathogen virulence. AHA1, Arabidopsis plasma membrane H+-ATPase; COI1, CORONATINE INSENSITIVE 1 receptor; COR, coronatine; JAZ, JASMONATE ZINC-FINGER EXPRESSED IN INFLORESCENCE MERISTEM (ZIM)-DOMAIN PROTEIN; InsP5, Inositol pentakisphosphate; NINJA, NOVEL INTERACTOR OF JAZ; RIN4, RESISTANCE TO P. syringae pv. maculicola 1 (RPM1)-INTERACTING 4; TCP14, TEOSINTE BRANCHED, CYCLOIDEA AND PROLIFERATING CELL FACTORS 14; TPL, TOPLESS; TPR, TPL-RELATED protein.
